Pathway figure: Canonical and non-canonical Wnt pathways and their effects in pluripotent stem cells (PSCs)
Paper: Wnt Signaling and Its Impact on Mitochondrial and Cell Cycle Dynamics in Pluripotent Stem Cells. Megan L. Rasmussen, et al. Genes (Basel). 2018 Feb;9(2):109. PMC5852605, Figure 1
Automatic matches of the figure's words to Homo sapiens gene names (unchecked): APC, RHO, ATF2

Caption: Canonical and non-canonical Wnt pathways and their effects in pluripotent stem cells (PSCs). Canonical Wnt/β-catenin pathway activation (left) starts with WNT binding Frizzled (FZD) receptor and the co-receptor LRP5/6, which induces the recruitment of Dishevelled (DVL)and inhibits the β-catenin destruction complex formed by AXIN, APC, GSK3, and CK1. This inhibition causes the accumulation of β-catenin, which is no longer phosphorylated by the destruction complex. β-catenin then translocates to the nucleus where it activates transcription of Wnt target genes. A divergent pathway involving GSK3 participates in the stabilization of proteins important in mitotic progression (Wnt/Stabilization of proteins (STOP) pathway). In the non-canonical Wnt/DVL-JNK pathway (middle), DVL activation by Wnt induces the activation of Rho and Rac small guanosine triphosphatases (GTPases). Activation of these proteins signals through JNK. In the non-canonical Wnt/Ca2+pathway (right), the binding of WNT to FZD activates the heterotrimeric G-proteins. These signal through phospholipase C (PLC) and inositol 1,4,5-triphosphate (IP3) to induce the release of intracellular Ca2+ and the activation of Protein Kinase C (PKC) and Ca2+/calmodulin-dependent protein kinase II (CaMKII). NFAT: Nuclear factor of activated T-cells; APC: adenomatosis polyposis coli; ER: Endoplasmic reticulum; IP3: Inositol 1,4,5-triphosphate; PIP2: Phosphatidylinositol 4,5-bisphosphate
